Curated chemical-gene interactions, Comparative Toxicogenomics Database
Organism: Danio rerio

Interactions in context:
- the compound inhibits the reaction [Doxorubicin results in decreased expression of HEY2 mRNA] (PMID 31307187)
- the compound inhibits the reaction [Doxorubicin results in decreased expression of NOTCH1A mRNA] (PMID 31307187)

Effects on cell and tissue processes:
- the compound inhibits the reaction [Doxorubicin results in increased collagen biosynthetic process], in Heart (PMID 31307187)

Compound: paeonol (MeSH C013638)
